MNXR196840: D-arabinose isomerase

Reaction: Psicopyranose (MNXM1372105) = D-altropyranose (MNXM48393)
Mass and charge balanced.
EC numbers: 5.3.1.3 (D-arabinose isomerase)

The same reaction in each source database:
- ModelSEED rxn44278: D-Altrose = D-Psicose
